Curated lipid reactions of one Homo sapiens enzyme (SwissLipids):

- CoA + ATP + hexadecanoate => hexadecanoyl-CoA + diphosphate + AMP [RHEA:30752]
- ATP + (9Z)-octadecenoate + CoA => (9Z)-octadecenoyl-CoA + diphosphate + AMP [RHEA:33608]
- ATP + CoA + (9Z,12Z)-octadecadienoate => AMP + diphosphate + (9Z,12Z)-octadecadienoyl-CoA [RHEA:33652]
- ATP + CoA + (5Z,8Z,11Z,14Z)-eicosatetraenoate => (5Z,8Z,11Z,14Z)-eicosatetraenoyl-CoA + AMP + diphosphate [RHEA:19714]
- ATP + tetracosanoate + CoA => diphosphate + AMP + tetracosanoyl-CoA [RHEA:33640]

Name of this entry: ACSBG2 (Long-chain-fatty-acid--CoA ligase ACSBG2, Q5FVE4), Homo sapiens.